# upd2
Organism: Drosophila melanogaster

Receptors in cell-cell communication lists:
- dome (Cytokine receptor): listed by FlyPhoneDB, FlyPhoneDB2; JAK/STAT signaling pathway; high rank; annotation
- CG11029: listed by FlyPhoneDB2; other; low rank; prediction
- CG32225: listed by FlyPhoneDB2; other; low rank; prediction
- CG9109: listed by FlyPhoneDB2; other; low rank; prediction
- Tango1 (Transport and Golgi organization protein 1): listed by FlyPhoneDB2; other; low rank; prediction
- brn (Beta-1,4-mannosylglycolipid beta-1,3-N-acetylglucosaminyltransferase brn): listed by FlyPhoneDB2; other; low rank; prediction
- gzl (E3 ubiquitin-protein ligase Godzilla): listed by FlyPhoneDB2; other; low rank; prediction
- ihog (Interference hedgehog): listed by FlyPhoneDB2; other; low rank; prediction